MNXR199123: 7beta-hydroxytaxusin,[reduced NADPH---hemoprotein reductase]:oxygen 2-oxidoreductase

Reaction: 7beta-hydroxytaxusin (MNXM5583) + [Reduced NADPH---hemoprotein reductase] (MNXM728239) + O2 (MNXM735438) = [Oxidized NADPH---hemoprotein reductase] (MNXM729103) + 2alpha,7beta-dihydroxytaxusin (MNXM97387) + H2O (WATER)
Not balanced or not checked.
EC numbers: 1.14.14.183 (taxoid 2alpha-hydroxylase)

The same reaction in each source database:
- KEGG R13020 (7beta-hydroxytaxusin,[reduced NADPH---hemoprotein reductase]:oxygen 2-oxidoreductase): 7beta-Hydroxytaxusin + [Reduced NADPH---hemoprotein reductase] + Oxygen <=> 2alpha,7beta-Dihydroxytaxusin + [Oxidized NADPH---hemoprotein reductase] + H2O
